Putrescine degradation in Escherichia coli O45:K1 (strain S88 / ExPEC)

Class: Amine and polyamine degradation

Sub-pathway: 4-aminobutanal from putrescine (transaminase route)
Step 1 of 1: Putrescine aminotransferase, gene patA (ECS88_3470), UniProt B7MB08, EC 2.6.1.82, 2.6.1.29
  an alkane-alpha,omega-diamine + 2-oxoglutarate => an omega-aminoaldehyde + L-glutamate [RHEA:18217]
  putrescine + 2-oxoglutarate => 1-pyrroline + L-glutamate + H2O [RHEA:12268]
  cadaverine + 2-oxoglutarate => 5-aminopentanal + L-glutamate [RHEA:61624]
  Cofactors: pyridoxal 5'-phosphate
  Evidence for the pathway: by sequence model

Sub-pathway: 4-aminobutanoate from 4-aminobutanal
Step 1 of 1: Gamma-aminobutyraldehyde dehydrogenase, gene patD (ECS88_1538), UniProt B7MMS8, EC 1.2.1.19, 1.2.1.-
  4-aminobutanal + NAD(+) + H2O => 4-aminobutanoate + NADH + 2 H(+) [RHEA:19105]
  5-aminopentanal + NAD(+) + H2O => 5-aminopentanoate + NADH + 2 H(+) [RHEA:61632]
  Evidence for the pathway: by sequence model
